P2rx3 (MGI:MGI:1097160)
Organism: Mus musculus
Type: Gene Ontology causal activity model

Annotated activities:
- P2rx3 has extracellularly ATP-gated monoatomic cation channel activity [genetic interaction: PMID 15081800]
- P2rx3 acts causally upstream of or within response to cold [mutant phenotype: PMID 15927378]
- P2rx3 acts causally upstream of or within response to ATP (occurs in dorsal root ganglion; occurs in neuron) [genetic interaction: PMID 15961431]
- P2rx3 acts causally upstream of or within response to heat [mutant phenotype: PMID 15927378]
- P2rx3 acts causally upstream of or within neuromuscular synaptic transmission (occurs in small intestine) [mutant phenotype: PMID 12813150]
- P2rx3 acts causally upstream of or within obsolete response to organic substance [mutant phenotype: PMID 11069182]
- P2rx3 acts causally upstream of or within monoatomic ion transport (occurs in vagal nerve trunk; occurs in neuron) [mutant phenotype: PMID 11069181]
- P2rx3 acts causally upstream of or within urinary bladder smooth muscle contraction [mutant phenotype: PMID 15961431]
- P2rx3 acts causally upstream of or within regulation of synaptic plasticity [mutant phenotype: PMID 17074061]
- P2rx3 acts causally upstream of or within response to ATP (occurs in neuron; occurs in dorsal root ganglion) [mutant phenotype: PMID 11069181]
- P2rx3 acts causally upstream of or within behavioral response to pain [mutant phenotype: PMID 11069182]
- P2rx3 acts causally upstream of or within response to ATP (occurs in neuron; occurs in vagus ganglion) [genetic interaction: PMID 15961431]
- P2rx3 acts causally upstream of or within response to temperature stimulus [mutant phenotype: PMID 11069182]
- P2rx3 acts causally upstream of or within neuromuscular synaptic transmission (occurs in alimentary system) [mutant phenotype: PMID 12813150]
- P2rx3 acts causally upstream of or within response to carbohydrate [mutant phenotype: PMID 16322458]
- P2rx3 acts causally upstream of or within sensory perception of taste [genetic interaction: PMID 16322458]
- P2rx3 acts causally upstream of or within response to ATP (occurs in neuron; occurs in vagal nerve trunk) [mutant phenotype: PMID 11069182]
- P2rx3 acts causally upstream of or within response to mechanical stimulus [mutant phenotype: PMID 11466438]
- P2rx3 acts causally upstream of or within response to ATP (occurs in neuron; occurs in superior cervical ganglion) [genetic interaction: PMID 15961431]
- P2rx3 acts causally upstream of or within response to hypoxia [mutant phenotype: PMID 14672995]
- P2rx3 acts causally upstream of or within response to ATP [mutant phenotype: PMID 11466438]
- P2rx3 acts causally upstream of or within response to ATP (occurs in neuron; occurs in alimentary system) [mutant phenotype: PMID 12813150]
- P2rx3 acts causally upstream of or within response to ATP (occurs in hippocampus; occurs in neuron) [mutant phenotype: PMID 17074061]
- P2rx3 acts causally upstream of or within chemical synaptic transmission (occurs in hippocampus CA1) [mutant phenotype: PMID 17074061]
- P2rx3 acts causally upstream of or within peristalsis (occurs in alimentary system) [mutant phenotype: PMID 12813150]
- P2rx3 acts causally upstream of or within monoatomic ion transport (occurs in dorsal root ganglion; occurs in neuron) [mutant phenotype: PMID 11069181]
- P2rx3 acts causally upstream of or within monoatomic cation transport (occurs in neuron; occurs in dorsal root ganglion) [mutant phenotype: PMID 11069182]
- P2rx3 acts causally upstream of or within response to ATP (occurs in celiac ganglion; occurs in neuron) [genetic interaction: PMID 15961431]
- P2rx3 acts causally upstream of or within response to ATP (occurs in small intestine; occurs in neuron) [mutant phenotype: PMID 12813150]
- P2rx3 acts causally upstream of or within peristalsis (occurs in small intestine) [mutant phenotype: PMID 12813150]
Other statements:
- P2rx3 (located in axon (part of sensory neuron; part of bladder)) [direct assay: PMID 11466438]
- P2rx3 (located in axon) [direct assay: PMID 24378336]
- P2rx3 (located in neuron projection (part of bladder; part of sensory neuron)) [direct assay: PMID 11466438]
- P2rx3 (located in plasma membrane) [sequence similarity: PMID 9300827]
- P2rx3 (part of signaling receptor complex) [sequence orthology: PMID 23382219]